YGR237C (SGD:S000003469)
Organism: Saccharomyces cerevisiae S288C
Type: Gene Ontology causal activity model

Annotated activities:
- YGR237C has no recorded molecular function [GO_REF:0000015]
- YGR237C has no recorded biological process [GO_REF:0000015]
- YGR237C acts occurs in eisosome [PMID 37387118]
Other statements:
- YGR237C (located in cytoplasm) [PMID 14562095]